Organism: Dictyoglomus turgidum (strain DSM 6724 / Z-1310)

Sub-pathway: L-histidine from 5-phospho-alpha-D-ribose 1-diphosphate
Step 1 of 9: ATP phosphoribosyltransferase, gene hisG (Dtur_1120), UniProt B8E2C2, EC 2.4.2.17
  1-(5-phospho-beta-D-ribosyl)-ATP + diphosphate = 5-phospho-alpha-D-ribose 1-diphosphate + ATP [RHEA:18473]
  Location: Cytoplasm
  Function: Catalyzes the condensation of ATP and 5-phosphoribose 1-diphosphate to form N'-(5'-phosphoribosyl)-ATP (PR-ATP). Has a crucial role in the pathway because the rate of histidine biosynthesis seems to be controlled primarily by regulation of HisG enzymatic activity (By similarity).
Step 4 of 9: 1-(5-phosphoribosyl)-5-[(5-phosphoribosylamino)methylideneamino] imidazole-4-carboxamide isomerase, gene hisA (Dtur_1125), UniProt B8E2C7, EC 5.3.1.16
  1-(5-phospho-beta-D-ribosyl)-5-[(5-phospho-beta-D-ribosylamino)methylideneamino]imidazole-4-carboxamide = 5-[(5-phospho-1-deoxy-D-ribulos-1-ylimino)methylamino]-1-(5-phospho-beta-D-ribosyl)imidazole-4-carboxamide [RHEA:15469]
  Location: Cytoplasm
  Evidence for the pathway: by sequence model
Step 5 of 9: Imidazole glycerol phosphate synthase subunit HisF, gene hisF (Dtur_1126), UniProt B8E2C8, EC 4.3.2.10
  5-[(5-phospho-1-deoxy-D-ribulos-1-ylimino)methylamino]-1-(5-phospho-beta-D-ribosyl)imidazole-4-carboxamide + L-glutamine = D-erythro-1-(imidazol-4-yl)glycerol 3-phosphate + 5-amino-1-(5-phospho-beta-D-ribosyl)imidazole-4-carboxamide + L-glutamate + H(+) [RHEA:24793]
  Location: Cytoplasm
  Function: IGPS catalyzes the conversion of PRFAR and glutamine to IGP, AICAR and glutamate. The HisF subunit catalyzes the cyclization activity that produces IGP and AICAR from PRFAR using the ammonia provided by the HisH subunit.
  Evidence for the pathway: by sequence model
Step 6 of 9: Imidazoleglycerol-phosphate dehydratase, gene hisB (Dtur_1123), UniProt B8E2C5, EC 4.2.1.19
  D-erythro-1-(imidazol-4-yl)glycerol 3-phosphate = 3-(imidazol-4-yl)-2-oxopropyl phosphate + H2O [RHEA:11040]
  Location: Cytoplasm
  Evidence for the pathway: by sequence model

Pathway: L-histidine biosynthesis (amino-acid biosynthesis) in Dictyoglomus turgidum (strain DSM 6724 / Z-1310).
